Compound: 8-Methylmenaquinone
KEGG compound C22027

Properties
  Formula: C17H18O2(C5H8)n

Reactions
  2 S-Adenosyl-L-methionine + Menaquinone + Reduced flavodoxin <=> S-Adenosyl-L-homocysteine + L-Methionine + 5'-Deoxyadenosine + 8-Methylmenaquinone + Oxidized flavodoxin (R12238, EC 2.1.1.350)

Classification
  Lipids > PR  Prenol lipids > PR02 Quinones and hydroquinones > PR0201 Ubiquinones

Cross-references
  PubChem: 384585087
